MNXR129827: carboxylesterase

Reaction: propanoate (MNXM1094052) + ethanol (MNXM1108092) + H(+) (MNXM1) = ethyl propanoate (MNXM17597) + H2O (WATER)
Mass and charge balanced.
Compounds:
- propanoate (MNXM1094052; chebi:17272), C3H5O2, charge -1, SMILES CCC(=O)[O-]
- ethanol (MNXM1108092; chebi:16236), C2H6O, charge 0, SMILES CCO
- H(+) (MNXM1; mnx:PROTON), H, charge 1, SMILES [H+]
- ethyl propanoate (MNXM17597; chebi:41330), C5H10O2, charge 0, SMILES CCOC(=O)CC
- H2O (WATER; mnx:WATER), H2O, charge 0, SMILES [H]O[H]
EC numbers: 3.1.1.1 (carboxylesterase); 3.1.1.2 (arylesterase)

The same reaction in each source database:
- SABIO-RK 10555: H2O + Ethyl propionate = Ethanol + Propanoate
